A biochemical reaction

Equation
Tetradecanoyl-CoA + NADH + Oxygen + H+ <=> (E)-11-Tetradecenoyl-CoA + NAD+ + 2 H2O

Compounds
  H2O (C00001, H2O)
  NAD+ (C00003, C21H28N7O14P2)
  NADH (C00004, C21H29N7O14P2)
  Oxygen (C00007, O2)
  H+ (C00080, H)
  Tetradecanoyl-CoA (C02593, C35H62N7O17P3S)
  (E)-11-Tetradecenoyl-CoA (C06736, C35H60N7O17P3S)

Substrate-product pairs
  NAD+ / NADH (RC00001)
  Tetradecanoyl-CoA / (E)-11-Tetradecenoyl-CoA (RC00917)

The reaction described above: n-tetradecanoyl-CoA,NADPH2:O2 oxidoreductase [11-(E) desaturating]
KEGG reaction R05321
